Ortholog: Straboviridae DNA topoisomerase medium subunit
KEGG ortholog K26045
Symbol: gp52
EC: 5.6.2.2

[Functional classification]
KEGG Orthology (KO) > Brite Hierarchies > Viral protein families > Viral proteins
Enzymes > 5. Isomerases > 5.6  Isomerases altering macromolecular conformation > 5.6.2  Enzymes altering nucleic acid conformation > 5.6.2.2  DNA topoisomerase (ATP-hydrolysing)
Viral proteins > dsDNA viruses (phages) > Escherichia phage

[Cross-references]
GO: 0003918

[References]
Huang WM. The 52-protein subunit of T4 DNA topoisomerase is homologous to the gyrA-protein of gyrase. Nucleic Acids Res 14:7379-90 (1986) PMID:3020513
Stetler GL et al. T4 DNA-delay proteins, required for specific DNA replication, form a complex that has ATP-dependent DNA topoisomerase activity. Proc Natl Acad Sci U S A 76:3737-41 (1979) PMID:226976
